MNXR204339: reaction in the MetaNetX namespace

Reaction: (3S)-hydroxydecanoyl-CoA (MNXM1104681) + (S)-carnitine (MNXM1105736) = CoA (MNXM727276) + 3-hydroxydecanoylcarnitine (MNXM729381)
Mass and charge balanced.

The same reaction in each source database:
- VMH C10OHc: L-Carnitine + (S)-3-Hydroxydecanoyl-CoA => Coenzyme A + 3-hydroxydecanoylcarnitine
